Reactions and enzymes of one metabolic pathway
1. (+)-trans-dihydrokaempferol + 2-oxoglutarate + O2 = kaempferol + succinate + CO2 + H2O
   enzyme: flavone synthase I (EC 1.14.20.5); flavonol synthase (EC 1.14.20.6) [Arabidopsis thaliana FLS1, FLS3, FLS4, FLS5, FLS6]
   note: Dihydrokaempferol dioxygenase   flavonol synthase; natural substrates
   ids: KEGG R03126; MetaCyc RXN1F-93; BRENDA BS371221,BS373077
2. (2R,3R)-trans-dihydroquercetin + 2-oxoglutarate + O2 = quercetin + succinate + CO2 + H2O
   enzyme: anthocyanidin synthase (EC 1.14.20.4) [Arabidopsis thaliana LDOX]; flavonol synthase (EC 1.14.20.6) [Arabidopsis thaliana FLS1, FLS3, FLS4, FLS5, FLS6]
   note: flavonol synthase; natural substrates
   ids: KEGG R02160; MetaCyc RXN-527; SABIO-RK 2139; BRENDA BS371257,BS373098
3. dihydromyricetin + 2-oxoglutarate + O2 = myricetin + succinate + CO2 + H2O
   enzyme: flavonol synthase (EC 1.14.20.6) [Arabidopsis thaliana FLS1, FLS3, FLS4, FLS5, FLS6]
   note: flavonol synthase; natural substrates
   ids: KEGG R06539; MetaCyc RXN-8450; BRENDA BS388539
4. kaempferol + reduced [NADPH-hemoprotein reductase] + dioxygen = quercetin + oxidized [NADPH-hemoprotein reductase] + H2O
   enzyme: flavonoid 3'-monooxygenase (EC 1.14.14.82) [Arabidopsis thaliana CYP75B1]
   note: natural substrates, generic, protein
   ids: MetaCyc RXN-12510
5. (+)-taxifolin + dioxygen + reduced [NADPH-hemoprotein reductase] = (+)-dihydromyricetin + oxidized [NADPH-hemoprotein reductase] + H2O
   enzyme: no enzyme assigned
   note: natural substrates, generic, protein
   ids: MetaCyc RXN-13718
6. (+)-dihydrokaempferol + reduced [NADPH-hemoprotein reductase] + dioxygen = (+)-taxifolin + oxidized [NADPH-hemoprotein reductase] + H2O + H+
   enzyme: flavonoid 3'-monooxygenase (EC 1.14.14.82) [Arabidopsis thaliana CYP75B1]
   note: natural substrates, generic, protein
   ids: MetaCyc RXN-525
7. (+)-dihydrokaempferol + dioxygen + reduced [NADPH-hemoprotein reductase] = (+)-dihydromyricetin + oxidized [NADPH-hemoprotein reductase] + H2O + H+
   enzyme: flavanoid 3',5'-hydroxylase (EC 1.14.14.81)
   note: natural substrates, generic, protein
   ids: MetaCyc RXN-7782
Gene names in square brackets are Swiss-Prot proteins with that EC number.

Pathway: flavonol biosynthesis (MetaCyc pathway; reactions matched in BKMS-react)